Organism: Alkaliphilus metalliredigens (strain QYMF)

Sub-pathway: dUMP from dCTP (dUTP route)
Step 2 of 2: Deoxyuridine 5'-triphosphate nucleotidohydrolase, gene dut (Amet_0869), UniProt A6TLM6, EC 3.6.1.23
  dUTP + H2O = dUMP + diphosphate + H(+) [RHEA:10248]
  Cofactors: Mg(2+)
  Evidence for the pathway: by sequence model

Pathway: dUMP biosynthesis (pyrimidine metabolism) in Alkaliphilus metalliredigens (strain QYMF).
